One subsystem of Bordbar2011_TissueSpecific-Adipocyte_MetabolicNetwork (BioModels MODEL1111070000), a genome-scale metabolic model of Homo sapiens: 72 reactions and 10 genes.

reaction | equation | compartment | EC | gene rule | PMID
carnitine O-aceyltransferase, mitochondrial | Coenzyme A + propionyl-carnitine ⇌ L-Carnitine + Propanoyl-CoA (C3:0CoA) | mitochondrion | - | - | -
carnitine dodecanoyltransferase (C12:0Crn), mitochondria | Coenzyme A + dodecanoylcarnitine (C12:0Crn) ⇌ L-Carnitine + Dodecanoyl-CoA (n-C12:0CoA) | mitochondrion | - | NM_000098.1 | -
carnitine docosenoyltransferase (C22:1Crn, n9), mitochondria | L-Carnitine + docosenoyl-CoA (C22:1CoA, n-9) ⇌ Coenzyme A + docosenoyl carnitine (C22:1Crn, n-9) | mitochondrion | - | NM_000098.1 | -
docosenoyl carnitine transport (C22:1Crn, n9) | docosenoyl carnitine (C22:1Crn, n-9) [cytoplasm] + L-Carnitine [mitochondrion] ⇌ L-Carnitine [cytoplasm] + docosenoyl carnitine (C22:1Crn, n-9) [mitochondrion] | several | - | NM_001039355.1 or NM_000387.3 | -
carnitine dodecanoyltransferase (C12:0Crn) | L-Carnitine + Dodecanoyl-CoA (n-C12:0CoA) ⇌ Coenzyme A + dodecanoylcarnitine (C12:0Crn) | cytoplasm | - | NM_152359.1 or NM_152245.1 or NM_001031847.1 or NM_152246.1 or NM_152247.1 or NM_004377.2 or NM_001876.2 | -
dodecanoyl carnitine transport (C12:0Crn) | dodecanoylcarnitine (C12:0Crn) [cytoplasm] + L-Carnitine [mitochondrion] ⇌ L-Carnitine [cytoplasm] + dodecanoylcarnitine (C12:0Crn) [mitochondrion] | several | - | NM_000387.3 or NM_001039355.1 | -
carnitine docosenoyltransferase (C22:1Crn, n9) | L-Carnitine + docosenoyl-CoA (C22:1CoA, n-9) ⇌ Coenzyme A + docosenoyl carnitine (C22:1Crn, n-9) | cytoplasm | - | NM_152247.1 or NM_152245.1 or NM_152246.1 or NM_001876.2 or NM_152359.1 or NM_004377.2 or NM_001031847.1 | -
carnitine docosahexaenoyltransferase (C22:6Crn, n3) | L-Carnitine + docosahexaenoyl-CoA (C22:6CoA, n-3) ⇌ Coenzyme A + docosahexaenoyl carnitine (C22:6Crn, n-3) | cytoplasm | - | NM_152246.1 or NM_001876.2 or NM_001031847.1 or NM_004377.2 or NM_152359.1 or NM_152247.1 or NM_152245.1 | -
docosahexaenoyl carnitine transport (C22:6Crn, n3) | docosahexaenoyl carnitine (C22:6Crn, n-3) [cytoplasm] + L-Carnitine [mitochondrion] ⇌ L-Carnitine [cytoplasm] + docosahexaenoyl carnitine (C22:6Crn, n-3) [mitochondrion] | several | - | NM_001039355.1 or NM_000387.3 | -
carnitine docosapentaenoyltransferase (C22:5Crn, n3) | L-Carnitine + docosapentaenoyl-CoA (C22:5CoA, n-3) ⇌ Coenzyme A + docosapentaenoyl carnitine (C22:5Crn, n-3) | cytoplasm | - | NM_152247.1 or NM_001876.2 or NM_152246.1 or NM_004377.2 or NM_152245.1 or NM_001031847.1 or NM_152359.1 | -
docosapentaenoyl carnitine transport (C22:5Crn, n3) | docosapentaenoyl carnitine (C22:5Crn, n-3) [cytoplasm] + L-Carnitine [mitochondrion] ⇌ L-Carnitine [cytoplasm] + docosapentaenoyl carnitine (C22:5Crn, n-3) [mitochondrion] | several | - | NM_000387.3 or NM_001039355.1 | -
carnitine eicosenoyltransferase (C20:1Crn, n11) | L-Carnitine + eicosenoyl-CoA (C20:1CoA, n-11) ⇌ Coenzyme A + eicosenoyl carnitine (C20:1Crn, n-11) | cytoplasm | - | NM_152246.1 or NM_001876.2 or NM_152359.1 or NM_004377.2 or NM_001031847.1 or NM_152247.1 or NM_152245.1 | -
eicosenoyl carnitine transport (C20:1Crn, n11) | eicosenoyl carnitine (C20:1Crn, n-11) [cytoplasm] + L-Carnitine [mitochondrion] ⇌ L-Carnitine [cytoplasm] + eicosenoyl carnitine (C20:1Crn, n-11) [mitochondrion] | several | - | NM_000387.3 or NM_001039355.1 | -
carnitine eicosenoyltransferase (C20:1Crn, n9) | L-Carnitine + eicosenoyl-CoA (C20:1CoA, n-9) ⇌ Coenzyme A + eicosenoyl carnitine (C20:1Crn, n9) | cytoplasm | - | NM_004377.2 or NM_152247.1 or NM_152246.1 or NM_001876.2 or NM_152359.1 or NM_152245.1 or NM_001031847.1 | -
eicosenoyl carnitine transport (C20:1Crn, n9) | eicosenoyl carnitine (C20:1Crn, n9) [cytoplasm] + L-Carnitine [mitochondrion] ⇌ L-Carnitine [cytoplasm] + eicosenoyl carnitine (C20:1Crn, n9) [mitochondrion] | several | - | NM_001039355.1 or NM_000387.3 | -
carnitine eicosadienoyltransferase (C20:2Crn, n6) | L-Carnitine + eicosadienoyl-CoA (C20:2CoA, n-6) ⇌ Coenzyme A + eicosadienoyl carnitine (C20:2Crn, n-6) | cytoplasm | - | NM_152246.1 or NM_001876.2 or NM_152359.1 or NM_004377.2 or NM_001031847.1 or NM_152247.1 or NM_152245.1 | -
eicosadienoyl carnitine transport (C20:2Crn, n6) | eicosadienoyl carnitine (C20:2Crn, n-6) [cytoplasm] + L-Carnitine [mitochondrion] ⇌ L-Carnitine [cytoplasm] + eicosadienoyl carnitine (C20:2Crn, n-6) [mitochondrion] | several | - | NM_001039355.1 or NM_000387.3 | -
carnitine eicosatetraenoyltransferase (C20:4Crn, n6) | L-Carnitine + eicosatetraenoyl-CoA (C20:4CoA, n-6) ⇌ Coenzyme A + eicosatetraenoyl carnitine (C20:4Crn, n-6) | cytoplasm | - | NM_152246.1 or NM_152247.1 or NM_152245.1 or NM_001876.2 or NM_001031847.1 or NM_004377.2 or NM_152359.1 | -
eicosatetraenoyl carnitine transport (C20:4Crn, n6) | eicosatetraenoyl carnitine (C20:4Crn, n-6) [cytoplasm] + L-Carnitine [mitochondrion] ⇌ L-Carnitine [cytoplasm] + eicosatetraenoyl carnitine (C20:4Crn, n-6) [mitochondrion] | several | - | NM_001039355.1 or NM_000387.3 | -
carnitine eicosatrienoyltransferase (C20:3Crn, n6) | L-Carnitine + eicosatrienoyl-CoA (C20:3CoA, n-6) ⇌ Coenzyme A + eicosatrienoyl carnitine (C20:3Crn, n-6) | cytoplasm | - | NM_152246.1 or NM_152245.1 or NM_152247.1 or NM_001876.2 or NM_152359.1 or NM_004377.2 or NM_001031847.1 | -
eicosatrienoyl carnitine transport (C20:3Crn, n6) | eicosatrienoyl carnitine (C20:3Crn, n-6) [cytoplasm] + L-Carnitine [mitochondrion] ⇌ L-Carnitine [cytoplasm] + eicosatrienoyl carnitine (C20:3Crn, n-6) [mitochondrion] | several | - | NM_000387.3 or NM_001039355.1 | -
carnitine eicosanoyltransferase (C20:0Crn) | L-Carnitine + Eicosanoyl-CoA (n-C20:0CoA) ⇌ Coenzyme A + eicosanoylcarnitine, C20:0crn | cytoplasm | - | NM_152359.1 or NM_004377.2 or NM_152246.1 or NM_001031847.1 or NM_152245.1 or NM_001876.2 or NM_152247.1 | -
eicosanoyl carnitine transport (C20:0Crn) | eicosanoylcarnitine, C20:0crn [cytoplasm] + L-Carnitine [mitochondrion] ⇌ L-Carnitine [cytoplasm] + eicosanoylcarnitine, C20:0crn [mitochondrion] | several | - | NM_001039355.1 or NM_000387.3 | -
carnitine hexadecenoyltransferase (C16:1Crn, n7) | L-Carnitine + hexadecenoyl-CoA (C16:1CoA, n-7) ⇌ Coenzyme A + hexadecenoyl carnitine (C16:1Crn, n-7) | cytoplasm | - | NM_152247.1 or NM_001031847.1 or NM_001876.2 or NM_152245.1 or NM_152246.1 or NM_152359.1 or NM_004377.2 | -
hexadecenoyl carnitine transprot (C16:1Crn, n7) | hexadecenoyl carnitine (C16:1Crn, n-7) [cytoplasm] + L-Carnitine [mitochondrion] ⇌ L-Carnitine [cytoplasm] + hexadecenoyl carnitine (C16:1Crn, n-7) [mitochondrion] | several | - | NM_000387.3 or NM_001039355.1 | -
carnitine hexadecenoyltransferase (C16:1Crn, n9) | L-Carnitine + hexadecenoyl-CoA (C16:1CoA, n-9) ⇌ Coenzyme A + hexadecenoyl carnitine (C16:1Crn, n-9) | cytoplasm | - | NM_152247.1 or NM_152245.1 or NM_152246.1 or NM_001876.2 or NM_152359.1 or NM_004377.2 or NM_001031847.1 | -
hexadecenoyl carnitinetransport (C16:1Crn, n9) | hexadecenoyl carnitine (C16:1Crn, n-9) [cytoplasm] + L-Carnitine [mitochondrion] ⇌ L-Carnitine [cytoplasm] + hexadecenoyl carnitine (C16:1Crn, n-9) [mitochondrion] | several | - | NM_001039355.1 or NM_000387.3 | -
carnitine octadecenoyltransferase (C18:1Crn, n5) | L-Carnitine + octadecenoyl-CoA (C18:1CoA, n-5) ⇌ Coenzyme A + octadecenoyl carnitine (C18:1Crn, n5) | cytoplasm | - | NM_152247.1 or NM_152245.1 or NM_152246.1 or NM_001876.2 or NM_152359.1 or NM_004377.2 or NM_001031847.1 | -
octadecenoyl carnitine transport (C18:1Crn, n5) | octadecenoyl carnitine (C18:1Crn, n5) [cytoplasm] + L-Carnitine [mitochondrion] ⇌ L-Carnitine [cytoplasm] + octadecenoyl carnitine (C18:1Crn, n5) [mitochondrion] | several | - | NM_000387.3 or NM_001039355.1 | -
carnitine octadecenoyltransferase (C18:1Crn, n7) | L-Carnitine + octadecenoyl-CoA (C18:1CoA, n-7) ⇌ Coenzyme A + octadecenoyl carnitine (C18:1Crn, n7) | cytoplasm | - | NM_152359.1 or NM_152247.1 or NM_152245.1 or NM_152246.1 or NM_001876.2 or NM_004377.2 or NM_001031847.1 | -
octadecenoyl carnitine transferase (C18:1Crn, n7) | octadecenoyl carnitine (C18:1Crn, n7) [cytoplasm] + L-Carnitine [mitochondrion] ⇌ L-Carnitine [cytoplasm] + octadecenoyl carnitine (C18:1Crn, n7) [mitochondrion] | several | - | NM_000387.3 or NM_001039355.1 | -
carnitine octadecenoyltransferase (C18:1Crn, n9) | L-Carnitine + octadecenoyl-CoA (C18:1CoA, n-9) ⇌ Coenzyme A + octadecenoyl carnitine (C18:1Crn, n9) | cytoplasm | - | NM_152359.1 or NM_004377.2 or NM_001031847.1 or NM_152247.1 or NM_152245.1 or NM_152246.1 or NM_001876.2 | -
octadecenoyl carnitine transport (C18:1Crn, n9) | octadecenoyl carnitine (C18:1Crn, n9) [cytoplasm] + L-Carnitine [mitochondrion] ⇌ L-Carnitine [cytoplasm] + octadecenoyl carnitine (C18:1Crn, n9) [mitochondrion] | several | - | NM_001039355.1 or NM_000387.3 | -
carnitine octadecadienoyltransferase (C18:2Crn, n6) | L-Carnitine + octadecadienoyl-CoA (C18:2CoA, n-6) ⇌ Coenzyme A + octadecadienoyl carnitine (C18:2Crn, n-6) | cytoplasm | - | NM_001031847.1 or NM_001876.2 or NM_152359.1 or NM_152247.1 or NM_004377.2 or NM_152245.1 or NM_152246.1 | -
octadecadienoyl carnitine transferase (C18:2Crn, n6) | octadecadienoyl carnitine (C18:2Crn, n-6) [cytoplasm] + L-Carnitine [mitochondrion] ⇌ L-Carnitine [cytoplasm] + octadecadienoyl carnitine (C18:2Crn, n-6) [mitochondrion] | several | - | NM_001039355.1 or NM_000387.3 | -
carnitine octadecatrienoyltransferase (C18:3Crn, n3) | L-Carnitine + octadecatrienoyl-CoA (C18:3CoA, n-3) ⇌ Coenzyme A + octadecatrienoyl carnitine (C18:3Crn, n3) | cytoplasm | - | NM_152245.1 or NM_152246.1 or NM_152247.1 or NM_152359.1 or NM_001876.2 or NM_001031847.1 or NM_004377.2 | -
octadecatrienoyl carnitine transferase (C18:3Crn, n3) | octadecatrienoyl carnitine (C18:3Crn, n3) [cytoplasm] + L-Carnitine [mitochondrion] ⇌ L-Carnitine [cytoplasm] + octadecatrienoyl carnitine (C18:3Crn, n3) [mitochondrion] | several | - | NM_000387.3 or NM_001039355.1 | -
carnitine ocosatetraenoyltransferase (C22:4Crn, n6) | L-Carnitine + ocosatetraenoyl-CoA (C22:4CoA, n-6) ⇌ Coenzyme A + ocosatetraenoyl carnitine (C22:4Crn, n-6) | cytoplasm | - | NM_152245.1 or NM_152247.1 or NM_001876.2 or NM_152246.1 or NM_004377.2 or NM_001031847.1 or NM_152359.1 | -
ocosatetraenoyl carnitine transport (C22:4Crn, n6) | ocosatetraenoyl carnitine (C22:4Crn, n-6) [cytoplasm] + L-Carnitine [mitochondrion] ⇌ L-Carnitine [cytoplasm] + ocosatetraenoyl carnitine (C22:4Crn, n-6) [mitochondrion] | several | - | NM_001039355.1 or NM_000387.3 | -
carnitine octadecanoyltransferase (C18:0Crn) | L-Carnitine + Stearyl-CoA (n-C18:0CoA) ⇌ Coenzyme A + Stearoylcarnitine (C18:0Crn) | cytoplasm | - | NM_152246.1 or NM_001031847.1 or NM_152245.1 or NM_004377.2 or NM_001876.2 or NM_152247.1 or NM_152359.1 | -
octadecanoyl carnitine transport (C18:0Crn) | Stearoylcarnitine (C18:0Crn) [cytoplasm] + L-Carnitine [mitochondrion] ⇌ L-Carnitine [cytoplasm] + Stearoylcarnitine (C18:0Crn) [mitochondrion] | several | - | NM_001039355.1 or NM_000387.3 | -
carnitine pentadecanoyltransferase (C15:0Crn) | L-Carnitine + pentadecanoyl-CoA (C15:0CoA) ⇌ Coenzyme A + pentadecanoylcarnitine (C15:0Crn) | cytoplasm | - | NM_152359.1 or NM_152245.1 or NM_001031847.1 or NM_152247.1 or NM_001876.2 or NM_004377.2 or NM_152246.1 | -
pentadecanoyl carnitine transport (C15:0Crn) | pentadecanoylcarnitine (C15:0Crn) [cytoplasm] + L-Carnitine [mitochondrion] ⇌ L-Carnitine [cytoplasm] + pentadecanoylcarnitine (C15:0Crn) [mitochondrion] | several | - | NM_001039355.1 or NM_000387.3 | -
carnitine O-palmitoyltransferase (C16:0Crn) | L-Carnitine + Palmitoyl-CoA (n-C16:0CoA) ⇌ Coenzyme A + L-Palmitoylcarnitine (C16:0Crn) | cytoplasm | - | NM_152245.1 or NM_001031847.1 or NM_152359.1 or NM_152246.1 or NM_004377.2 or NM_001876.2 or NM_152247.1 | -
Palmitoylcarnitine shuttle (C16:0Crn), mitochondrial | L-Palmitoylcarnitine (C16:0Crn) [cytoplasm] + L-Carnitine [mitochondrion] ⇌ L-Carnitine [cytoplasm] + L-Palmitoylcarnitine (C16:0Crn) [mitochondrion] | several | - | NM_001039355.1 or NM_000387.3 | -
carnitine tetradecenoyltransferase (C14:1Crn, n5) | L-Carnitine + tetradecenoyl-CoA (C14:1CoA, n-5) ⇌ Coenzyme A + tetradecenoyl carnitine (C14:1Crn, n-5) | cytoplasm | - | NM_152359.1 or NM_004377.2 or NM_001031847.1 or NM_152247.1 or NM_152245.1 or NM_152246.1 or NM_001876.2 | -
tetradecenoyl carnitine transport (C14:1Crn, n5) | tetradecenoyl carnitine (C14:1Crn, n-5) [cytoplasm] + L-Carnitine [mitochondrion] ⇌ L-Carnitine [cytoplasm] + tetradecenoyl carnitine (C14:1Crn, n-5) [mitochondrion] | several | - | NM_000387.3 or NM_001039355.1 | -
carnitine tetradecanoyltransferase (C14:0Crn) | L-Carnitine + Tetradecanoyl-CoA (n-C14:0CoA) ⇌ Coenzyme A + tetradecanoylcarnitine (C14:0Crn) | cytoplasm | - | NM_001876.2 or NM_152245.1 or NM_001031847.1 or NM_152247.1 or NM_004377.2 or NM_152246.1 or NM_152359.1 | -
tetradecanoyl carnitine transport (C14:0Crn) | tetradecanoylcarnitine (C14:0Crn) [cytoplasm] + L-Carnitine [mitochondrion] ⇌ L-Carnitine [cytoplasm] + tetradecanoylcarnitine (C14:0Crn) [mitochondrion] | several | - | NM_001039355.1 or NM_000387.3 | -
carnitine O-acetyltransferase | Acetyl-CoA + L-Carnitine ⇌ O-Acetylcarnitine + Coenzyme A | cytoplasm | 2.3.1.7 | - | -
carnitine tetradecanoyltransferase (C14:0Crn, mitochondria | Coenzyme A + tetradecanoylcarnitine (C14:0Crn) ⇌ L-Carnitine + Tetradecanoyl-CoA (n-C14:0CoA) | mitochondrion | - | NM_000098.1 | -
carnitine docosahexaenoyltransferase (C22:6Crn, n3), mitochondrial | L-Carnitine + docosahexaenoyl-CoA (C22:6CoA, n-3) ⇌ Coenzyme A + docosahexaenoyl carnitine (C22:6Crn, n-3) | mitochondrion | - | NM_000098.1 | -
carnitine docosapentaenoyltransferase (C22:5Crn, n3), mitochondrial | L-Carnitine + docosapentaenoyl-CoA (C22:5CoA, n-3) ⇌ Coenzyme A + docosapentaenoyl carnitine (C22:5Crn, n-3) | mitochondrion | - | NM_000098.1 | -
carnitine eicosenoyltransferase (C20:1Crn, n11), mitochondrial | L-Carnitine + eicosenoyl-CoA (C20:1CoA, n-11) ⇌ Coenzyme A + eicosenoyl carnitine (C20:1Crn, n-11) | mitochondrion | - | NM_000098.1 | -
carnitine eicosenoyltransferase (C20:1Crn, n9), mitochondrial | L-Carnitine + eicosenoyl-CoA (C20:1CoA, n-9) ⇌ Coenzyme A + eicosenoyl carnitine (C20:1Crn, n9) | mitochondrion | - | NM_000098.1 | -
carnitine eicosadienoyltransferase (C20:2Crn, n6), mitochondrial | L-Carnitine + eicosadienoyl-CoA (C20:2CoA, n-6) ⇌ Coenzyme A + eicosadienoyl carnitine (C20:2Crn, n-6) | mitochondrion | - | NM_000098.1 | -
carnitine eicosatetraenoyltransferase (C20:4Crn, n6), mitochondrial | L-Carnitine + eicosatetraenoyl-CoA (C20:4CoA, n-6) ⇌ Coenzyme A + eicosatetraenoyl carnitine (C20:4Crn, n-6) | mitochondrion | - | NM_000098.1 | -
carnitine eicosatrienoyltransferase (C20:3Crn, n6), mitochondrial | L-Carnitine + eicosatrienoyl-CoA (C20:3CoA, n-6) ⇌ Coenzyme A + eicosatrienoyl carnitine (C20:3Crn, n-6) | mitochondrion | - | NM_000098.1 | -
carnitine eicosanoyltransferase (C20:0Crn), mitochondria | Coenzyme A + eicosanoylcarnitine, C20:0crn ⇌ L-Carnitine + Eicosanoyl-CoA (n-C20:0CoA) | mitochondrion | - | NM_000098.1 | -
carnitine hexadecenoyltransferase (C16:1Crn, n7), mitochondrial | L-Carnitine + hexadecenoyl-CoA (C16:1CoA, n-7) ⇌ Coenzyme A + hexadecenoyl carnitine (C16:1Crn, n-7) | mitochondrion | - | NM_000098.1 | -
carnitine hexadecenoyltransferase (C16:1Crn, n9), mitochondrial | L-Carnitine + hexadecenoyl-CoA (C16:1CoA, n-9) ⇌ Coenzyme A + hexadecenoyl carnitine (C16:1Crn, n-9) | mitochondrion | - | NM_000098.1 | -
carnitine octadecenoyltransferase (C18:1Crn, n5), mitochondrial | L-Carnitine + octadecenoyl-CoA (C18:1CoA, n-5) ⇌ Coenzyme A + octadecenoyl carnitine (C18:1Crn, n5) | mitochondrion | - | NM_000098.1 | -
carnitine octadecenoyltransferase (C18:1Crn, n7), mitochondrial | L-Carnitine + octadecenoyl-CoA (C18:1CoA, n-7) ⇌ Coenzyme A + octadecenoyl carnitine (C18:1Crn, n7) | mitochondrion | - | NM_000098.1 | -
carnitine octadecenoyltransferase (C18:1Crn, n9), mitochondrial | L-Carnitine + octadecenoyl-CoA (C18:1CoA, n-9) ⇌ Coenzyme A + octadecenoyl carnitine (C18:1Crn, n9) | mitochondrion | - | NM_000098.1 | -
carnitine octadecadienoyltransferase (C18:2Crn, n6), mitochondrial | L-Carnitine + octadecadienoyl-CoA (C18:2CoA, n-6) ⇌ Coenzyme A + octadecadienoyl carnitine (C18:2Crn, n-6) | mitochondrion | - | NM_000098.1 | -
carnitine octadecatrienoyltransferase (C18:3Crn, n3), mitochondrial | L-Carnitine + octadecatrienoyl-CoA (C18:3CoA, n-3) ⇌ Coenzyme A + octadecatrienoyl carnitine (C18:3Crn, n3) | mitochondrion | - | NM_000098.1 | -
carnitine ocosatetraenoyltransferase (C22:4Crn, n6), mitochondrial | L-Carnitine + ocosatetraenoyl-CoA (C22:4CoA, n-6) ⇌ Coenzyme A + ocosatetraenoyl carnitine (C22:4Crn, n-6) | mitochondrion | - | NM_000098.1 | -
carnitine octadecanoyltransferase (C18:0Crn), mitochondria | Coenzyme A + Stearoylcarnitine (C18:0Crn) ⇌ L-Carnitine + Stearyl-CoA (n-C18:0CoA) | mitochondrion | - | NM_000098.1 | -
carnitine pentadecanoyltransferase (C15:0Crn), mitochondria | Coenzyme A + pentadecanoylcarnitine (C15:0Crn) ⇌ L-Carnitine + pentadecanoyl-CoA (C15:0CoA) | mitochondrion | - | NM_000098.1 | -
carnitine palmitoyltransferase (C16:0Crn), mitochondrial | Coenzyme A + L-Palmitoylcarnitine (C16:0Crn) ⇌ L-Carnitine + Palmitoyl-CoA (n-C16:0CoA) | mitochondrion | - | NM_000098.1 | -
carnitine tetradecenoyltransferase (C14:1Crn, n5), mitochondrial | L-Carnitine + tetradecenoyl-CoA (C14:1CoA, n-5) ⇌ Coenzyme A + tetradecenoyl carnitine (C14:1Crn, n-5) | mitochondrion | - | NM_000098.1 | -
carnitine O-aceyltransferase, mitochondrial | O-Acetylcarnitine + Coenzyme A ⇌ Acetyl-CoA + L-Carnitine | mitochondrion | 2.3.1.7 | - | -

Genes: NM_152359.1, NM_152245.1, NM_001031847.1, NM_152246.1, NM_152247.1, NM_004377.2, NM_001876.2, NM_000098.1, NM_001039355.1, NM_000387.3

Subsystem: Carnitine Shuttle